Apoptosis leads to decline, neural progenitor cells
Key event relationship 3106, AOP-Wiki
Upstream event: Apoptosis
Downstream event: decline, neural progenitor cells

Part of:
- Ionizing radiation-induced DNA damage leads to microcephaly via apoptosis and premature cell differentiation (AOP 441)